MNXR130433: beta-lactamase

Reaction: Benzylpenicillin methyl ester (MNXM167254) + H2O (WATER) = Substituted beta-amino acid (MNXM740674)
Not balanced or not checked.
Compounds:
- Benzylpenicillin methyl ester (MNXM167254; sabiorkM:26430), C17H20N2O4S, charge 0, SMILES COC(=O)[C@@H]1N2C(=O)[C@@H](N=C(O)CC3=CC=CC=C3)[C@H]2SC1(C)C
- H2O (WATER; mnx:WATER), H2O, charge 0, SMILES [H]O[H]
- Substituted beta-amino acid (MNXM740674; sabiorkM:6865)
EC numbers: 3.5.2.6 (beta-lactamase)

The same reaction in each source database:
- SABIO-RK 11348: H2O + Benzylpenicillin methyl ester = Substituted beta-amino acid
